Target: NSMF
Organism: Homo sapiens
Identifier: Q6X4W1
Protein name: NMDA receptor synaptonuclear signaling and neuronal migration factor

Regulation collected from pathway and interaction resources:
1. HIF1A (Hypoxia-inducible factor 1-alpha) regulates transcription of NSMF [HTRIdb; PMID 19828020]
2. Binding partners, no direction known: GFI1B [HPRD, SPIKE; PMID 16713569]; HSPB3 [HPRD, SPIKE; PMID 16169070, 16713569]; RAN [HPRD, SPIKE; PMID 16169070, 16713569]

Intercellular roles and location: cell surface ligand, intracellular, plasma membrane